A mathematical model

Component parameters
  alpha_p = 1 - delta - alpha_pp
  C_T = 1000000 * N_C / N_Avo
  mu = F * V / (R * T)
Component king_altman_states
  C1_sum = k_21 * k_32 * k_43 * k_54 * k_65 + k_21 * k_34 * k_45 * k_52 * k_65 + k_21 * k_32 * k_45 * k_52 * k_65 + k_21 * k_32 * k_43 * k_52 * k_65 + k_25 * k_34 * k_45 * k_56 * k_61 + k_23 * k_34 * k_45 * k_56 * k_61 + k_21 * k_34 * k_45 * k_56 * k_61 + k_25 * k_32 * k_45 * k_56 * k_61 + k_21 * k_32 * k_45 * k_56 * k_61 + k_25 * k_32 * k_43 * k_56 * k_61 + k_21 * k_32 * k_43 * k_56 * k_61 + k_21 * k_32 * k_43 * k_54 * k_61 + k_21 * k_34 * k_45 * k_52 * k_61 + k_21 * k_32 * k_45 * k_52 * k_61 + k_21 * k_32 * k_43 * k_52 * k_61
  C2_sum = k_16 * k_32 * k_43 * k_54 * k_65 + k_12 * k_32 * k_43 * k_54 * k_65 + k_16 * k_34 * k_45 * k_52 * k_65 + k_12 * k_34 * k_45 * k_52 * k_65 + k_16 * k_32 * k_45 * k_52 * k_65 + k_12 * k_32 * k_45 * k_52 * k_65 + k_16 * k_32 * k_43 * k_52 * k_65 + k_12 * k_32 * k_43 * k_52 * k_65 + k_12 * k_34 * k_45 * k_56 * k_61 + k_12 * k_32 * k_45 * k_56 * k_61 + k_12 * k_32 * k_43 * k_56 * k_61 + k_12 * k_32 * k_43 * k_54 * k_61 + k_12 * k_34 * k_45 * k_52 * k_61 + k_12 * k_32 * k_45 * k_52 * k_61 + k_12 * k_32 * k_43 * k_52 * k_61
  C3_sum = k_16 * k_25 * k_43 * k_54 * k_65 + k_12 * k_25 * k_43 * k_54 * k_65 + k_16 * k_23 * k_43 * k_54 * k_65 + k_12 * k_23 * k_43 * k_54 * k_65 + k_16 * k_21 * k_43 * k_54 * k_65 + k_16 * k_23 * k_45 * k_52 * k_65 + k_12 * k_23 * k_45 * k_52 * k_65 + k_16 * k_23 * k_43 * k_52 * k_65 + k_12 * k_23 * k_43 * k_52 * k_65 + k_12 * k_23 * k_45 * k_56 * k_61 + k_12 * k_23 * k_43 * k_56 * k_61 + k_12 * k_25 * k_43 * k_54 * k_61 + k_12 * k_23 * k_43 * k_54 * k_61 + k_12 * k_23 * k_45 * k_52 * k_61 + k_12 * k_23 * k_43 * k_52 * k_61
  C4_sum = k_16 * k_25 * k_34 * k_54 * k_65 + k_12 * k_25 * k_34 * k_54 * k_65 + k_16 * k_23 * k_34 * k_54 * k_65 + k_12 * k_23 * k_34 * k_54 * k_65 + k_16 * k_21 * k_34 * k_54 * k_65 + k_16 * k_25 * k_32 * k_54 * k_65 + k_12 * k_25 * k_32 * k_54 * k_65 + k_16 * k_21 * k_32 * k_54 * k_65 + k_16 * k_23 * k_34 * k_52 * k_65 + k_12 * k_23 * k_34 * k_52 * k_65 + k_12 * k_23 * k_34 * k_56 * k_61 + k_12 * k_25 * k_34 * k_54 * k_61 + k_12 * k_23 * k_34 * k_54 * k_61 + k_12 * k_25 * k_32 * k_54 * k_61 + k_12 * k_23 * k_34 * k_52 * k_61
  C5_sum = k_16 * k_25 * k_34 * k_45 * k_65 + k_12 * k_25 * k_34 * k_45 * k_65 + k_16 * k_23 * k_34 * k_45 * k_65 + k_12 * k_23 * k_34 * k_45 * k_65 + k_16 * k_21 * k_34 * k_45 * k_65 + k_16 * k_25 * k_32 * k_45 * k_65 + k_12 * k_25 * k_32 * k_45 * k_65 + k_16 * k_21 * k_32 * k_45 * k_65 + k_16 * k_25 * k_32 * k_43 * k_65 + k_12 * k_25 * k_32 * k_43 * k_65 + k_16 * k_21 * k_32 * k_43 * k_65 + k_12 * k_25 * k_34 * k_45 * k_61 + k_12 * k_23 * k_34 * k_45 * k_61 + k_12 * k_25 * k_32 * k_45 * k_61 + k_12 * k_25 * k_32 * k_43 * k_61
  C6_sum = k_16 * k_25 * k_34 * k_45 * k_56 + k_12 * k_25 * k_34 * k_45 * k_56 + k_16 * k_23 * k_34 * k_45 * k_56 + k_12 * k_23 * k_34 * k_45 * k_56 + k_16 * k_21 * k_34 * k_45 * k_56 + k_16 * k_25 * k_32 * k_45 * k_56 + k_12 * k_25 * k_32 * k_45 * k_56 + k_16 * k_21 * k_32 * k_45 * k_56 + k_16 * k_25 * k_32 * k_43 * k_56 + k_12 * k_25 * k_32 * k_43 * k_56 + k_16 * k_21 * k_32 * k_43 * k_56 + k_16 * k_21 * k_32 * k_43 * k_54 + k_16 * k_21 * k_34 * k_45 * k_52 + k_16 * k_21 * k_32 * k_45 * k_52 + k_16 * k_21 * k_32 * k_43 * k_52
  C_sum = C1_sum + C2_sum + C3_sum + C4_sum + C5_sum + C6_sum
  C1 = C_T * C1_sum / C_sum
  C2 = C_T * C2_sum / C_sum
  C3 = C_T * C3_sum / C_sum
  C4 = C_T * C4_sum / C_sum
  C5 = C_T * C5_sum / C_sum
  C6 = C_T * C6_sum / C_sum
Component NBC_current
  I_NaGl_pSS = (-F) * (n * z_Na * alpha_p * (k_12 * C_1 - k_21 * C_2) + z_c * delta * (k_16 * C_1 - k_61 * C_6) + n * z_Na * alpha_pp * (k_56 * C_5 - k_65 * C_6))
  I_NaGl_SS = (-F) * (z_c * (k_16 * C1 - k_61 * C6) + (z_c + z_Na * n) * (k_25 * C2 - k_52 * C5) + (z_c + z_Na * n) * (k_34 * C3 - k_43 * C4))
  J_Na = k_25 * C2 - k_52 * C5 + k_34 * C3 - k_43 * C4
Component rate_constants
  ks_12 = k0_12 * exp((-n) * alpha_p * mu / 2)
  k_12 = ks_12 * Na_o^n
  k_21 = k0_21 * exp(n * z_Na * alpha_p * mu / 2)
  k_23 = k0_23 * glucose_o
  k_32 = k0_32
  k_34 = k0_34 * exp((-(z_c + n)) * delta * mu / 2)
  k_43 = k0_43 * exp((z_c + n) * delta * mu / 2)
  k_45 = k0_45
  k_54 = k0_54_temp * glucose_i
  k_25 = k0_25 * exp((-(z_c + n)) * delta * mu / 2)
  k_52_temp = k0_52 * exp((z_c + n) * delta * mu / 2)
  k_56 = k0_56 * exp((-n) * z_Na * alpha_pp * mu / 2)
  k_65 = k0_65 * Na_i^n * exp(n * z_Na * alpha_pp * mu / 2)
  k_61 = k0_61 * exp(z_c * delta * mu / 2)
  k_16 = k0_16 * exp((-z_c) * delta * mu / 2)
  k_52 = k0_12 * k_25 * k0_56 * k0_61 / (k0_21 * k0_16 * k0_65)
  k0_54_temp = k0_23 * k_34 * k_45 * k_52 / (k_43 * k_32 * k_25)
Component phenomonological_constants
  lambda = ks_12 * k0_23 * k_43 * k_54 * k_65 + ks_12 * k0_23 * k_34 * k_54 * k_65 + ks_12 * k0_23 * k_45 * k_52 * k_65 + ks_12 * k0_23 * k_43 * k_52 * k_65 + ks_12 * k0_23 * k_34 * k_52 * k_65 + ks_12 * k0_23 * k_34 * k_45 * k_65 + ks_12 * k0_23 * k_45 * k_56 * k_61 + ks_12 * k0_23 * k_43 * k_56 * k_61 + ks_12 * k0_23 * k_34 * k_56 * k_61 + ks_12 * k0_23 * k_43 * k_54 * k_61 + ks_12 * k0_23 * k_34 * k_54 * k_61 + ks_12 * k0_23 * k_45 * k_52 * k_61 + ks_12 * k0_23 * k_43 * k_52 * k_61 + ks_12 * k0_23 * k_34 * k_52 * k_61 + ks_12 * k0_23 * k_34 * k_45 * k_61 + ks_12 * k0_23 * k_34 * k_45 * k_56
  chi = 1 / lambda * (ks_12 * k_32 * k_43 * k_54 * k_65 + ks_12 * k_25 * k_43 * k_54 * k_65 + ks_12 * k_25 * k_34 * k_54 * k_65 + ks_12 * k_25 * k_32 * k_54 * k_65 + ks_12 * k_34 * k_45 * k_52 * k_65 + ks_12 * k_32 * k_45 * k_52 * k_65 + ks_12 * k_32 * k_43 * k_52 * k_65 + ks_12 * k_25 * k_34 * k_45 * k_65 + ks_12 * k_25 * k_32 * k_45 * k_65 + ks_12 * k_25 * k_32 * k_43 * k_65 + ks_12 * k_34 * k_45 * k_56 * k_61 + ks_12 * k_32 * k_45 * k_56 * k_61 + ks_12 * k_32 * k_43 * k_56 * k_61 + ks_12 * k_32 * k_43 * k_54 * k_61 + ks_12 * k_25 * k_43 * k_54 * k_61 + ks_12 * k_25 * k_34 * k_54 * k_61 + ks_12 * k_25 * k_32 * k_54 * k_61 + ks_12 * k_34 * k_45 * k_52 * k_61 + ks_12 * k_32 * k_45 * k_52 * k_61 + ks_12 * k_32 * k_43 * k_52 * k_61 + ks_12 * k_25 * k_34 * k_45 * k_61 + ks_12 * k_25 * k_32 * k_45 * k_61 + ks_12 * k_25 * k_32 * k_43 * k_61 + ks_12 * k_25 * k_34 * k_45 * k_56 + ks_12 * k_25 * k_32 * k_45 * k_56 + ks_12 * k_25 * k_32 * k_43 * k_56)
  beta = 1 / lambda * (k0_23 * k_16 * k_43 * k_54 * k_65 + k0_23 * k_16 * k_34 * k_54 * k_65 + k0_23 * k_16 * k_45 * k_52 * k_65 + k0_23 * k_16 * k_43 * k_52 * k_65 + k0_23 * k_16 * k_34 * k_52 * k_65 + k0_23 * k_16 * k_34 * k_45 * k_65 + k0_23 * k_34 * k_45 * k_56 * k_61 + k0_23 * k_16 * k_34 * k_45 * k_56)
  alpha = 1 / lambda * (k_21 * k_32 * k_43 * k_54 * k_65 + k_16 * k_32 * k_43 * k_54 * k_65 + k_16 * k_25 * k_43 * k_54 * k_65 + k_16 * k_21 * k_43 * k_54 * k_65 + k_16 * k_25 * k_34 * k_54 * k_65 + k_16 * k_21 * k_34 * k_54 * k_65 + k_16 * k_25 * k_32 * k_54 * k_65 + k_16 * k_21 * k_32 * k_54 * k_65 + k_21 * k_34 * k_45 * k_52 * k_65 + k_16 * k_34 * k_45 * k_52 * k_65 + k_21 * k_32 * k_45 * k_52 * k_65 + k_16 * k_32 * k_45 * k_52 * k_65 + k_21 * k_32 * k_43 * k_52 * k_65 + k_16 * k_32 * k_43 * k_52 * k_65 + k_16 * k_25 * k_34 * k_45 * k_65 + k_16 * k_21 * k_34 * k_45 * k_65 + k_16 * k_25 * k_32 * k_45 * k_65 + k_16 * k_21 * k_32 * k_45 * k_65 + k_16 * k_25 * k_32 * k_43 * k_65 + k_16 * k_21 * k_32 * k_43 * k_65 + k_25 * k_34 * k_45 * k_56 * k_61 + k_21 * k_34 * k_45 * k_56 * k_61 + k_25 * k_32 * k_45 * k_56 * k_61 + k_21 * k_32 * k_45 * k_56 * k_61 + k_25 * k_32 * k_43 * k_56 * k_61 + k_21 * k_32 * k_43 * k_56 * k_61 + k_21 * k_32 * k_43 * k_54 * k_61 + k_21 * k_34 * k_45 * k_52 * k_61 + k_21 * k_32 * k_45 * k_52 * k_61 + k_21 * k_32 * k_43 * k_52 * k_61 + k_16 * k_25 * k_34 * k_45 * k_56 + k_16 * k_21 * k_34 * k_45 * k_56 + k_16 * k_25 * k_32 * k_45 * k_56 + k_16 * k_21 * k_32 * k_45 * k_56 + k_16 * k_25 * k_32 * k_43 * k_56 + k_16 * k_21 * k_32 * k_43 * k_56 + k_16 * k_21 * k_32 * k_43 * k_54 + k_16 * k_21 * k_34 * k_45 * k_52 + k_16 * k_21 * k_32 * k_45 * k_52 + k_16 * k_21 * k_32 * k_43 * k_52)
  gamma = 1 / lambda * (k_16 * k_21 * k_32 * k_43 * k_54 * k_65 + k_16 * k_21 * k_34 * k_45 * k_52 * k_65 + k_16 * k_21 * k_32 * k_45 * k_52 * k_65 + k_16 * k_21 * k_32 * k_43 * k_52 * k_65)
  phi = 1 / lambda * ((-ks_12) * k_25 * k_34 * k_45 * k_56 * k_61 - ks_12 * k_25 * k_32 * k_45 * k_56 * k_61 - ks_12 * k_25 * k_32 * k_43 * k_56 * k_61)
  epsilon = 1 / lambda * (-ks_12) * k0_23 * k_34 * k_45 * k_56 * k_61
  Imax_gluc = 2 * F * C_T * epsilon * Na_o / (beta + Na_o)
  Imax_Na = 2 * F * C_T * (phi + epsilon * glucose_o) / (chi + glucose_o)
  Khalf_gluc = (alpha + chi * Na_o) / (beta + Na_o)
  Khalf_Na = (alpha + beta * glucose_o) / (chi + glucose_o)
Component kinetic_equations
  d(C_1)/dtime = k_21 * C_2 + k_61 * C_6 - (k_12 + k_16) * C_1
  d(C_2)/dtime = k_12 * C_1 + k_32 * C_3 + k_52 * C_5 - (k_21 + k_23 + k_25) * C_2
  d(C_3)/dtime = k_23 * C_2 + k_43 * C_4 - (k_32 + k_34) * C_3
  d(C_4)/dtime = k_34 * C_3 + k_54 * C_5 - (k_45 + k_43) * C_4
  d(C_5)/dtime = k_45 * C_4 + k_65 * C_6 + k_25 * C_2 - (k_54 + k_52 + k_56) * C_5
  d(C_6_temp)/dtime = k_16 * C_1 + k_56 * C_5 - (k_61 + k_65) * C_6_temp
  C_6 = C_T - (C_1 + C_2 + C_3 + C_4 + C_5)
Component ion_concentrations
  d(V)/dtime = 0.0001

This is Biophysical Characteristics of the Pig Kidney Na/Glucose Cotransporter SGLT2 Reveal a Common Mechanism for SGLT1 and SGLT2 (CellML model).

Publication: PMID 8955098

This CellML model has been curated, the units are consistent and the model runs in COR and PCEnv. This model recreates the published results.
Abstract: The Na-dependent, low affinity glucose transporter SGLT2 cloned from pig kidney is 76% identical (at the amino acid level) to its high affinity homologue SGLT1. Using two-microelectrode voltage clamp, we have characterized the presteady-state and steady-state kinetics of SGLT2 expressed in Xenopus oocytes. The kinetic properties of the steady-state sugar-evoked currents as a function of external Na and a-methyl-D-glucopyranoside (aMG) concentrations were consistent with an ordered, simultaneous transport model in which Na binds first. Na binding was voltage-dependent and saturated with hyperpolarizing voltages. Phlorizin was a potent inhibitor of the sugar-evoked currents (Ki ~10 mM) and blocked an inward Na current in the absence of sugar. SGLT2 exhibited Na-dependent presteadystate currents with time constants 3-7 ms. Charge movements were described by Boltzmann relations with apparent valence ~1 and maximal charge transfer ~11 nC, and were reduced by the addition of sugar or phlorizin. The differences between SGLT1 and SGLT2 were that (i) the apparent affinity constant (K0.5) for aMG (~3 mM) was an order of magnitude higher for SGLT2; (ii) SGLT2 excluded galactose, suggesting discrete sugar binding; (iii) K0.5 for Na was lower in SGLT2; and (iv) the Hill coefficient for Na was 1 for SGLT2 but 2 for SGLT1. Simulations of the six-state kinetic model previously proposed for SGLT1 indicated that many of the kinetic properties observed in SGLT2 are expected by simply reducing the Na/glucose coupling from 2 to 1.
The original paper reference is cited below:
Biophysical Characteristics of the Pig Kidney Na/Glucose Cotransporter SGLT2 Reveal a Common Mechanism for SGLT1 and SGLT2, M. Mackenzie, D.D.F. Loo, M. Panayotova-Heiermann, and E. M. Wright, 1996, Journal of Biological Chemistry , 271, 32678-32683. PubMed ID: 8955098